Reaction: H2O + Met-Phe <-> Methionine + Phenylalanine (SABIO-RK)

Lactococcus lactis subsp. cremoris: Dipeptidases (EC 3.4.13), pepV (Q84BV1). Source: Characterization and kinetic analysis of enzyme-substrate recognition by three recombinant lactococcal PepVs (PMID 16962986).
  - H2O + Met-Phe => Phenylalanine + Methionine; rate law Michaelis-Menten; recombinant; pH 7.5, 37 °C; Km(Met-Phe) 0.00209 ± 0.00029 M, kcat/Km(Met-Phe) 1.83e+05 M^-1 s^-1, kcat 382 ± 23 s^-1
Lactococcus lactis subsp. hordniae: Dipeptidases (EC 3.4.13), pepV (Q84BU9). Source: Characterization and kinetic analysis of enzyme-substrate recognition by three recombinant lactococcal PepVs (PMID 16962986).
  - H2O + Met-Phe => Methionine + Phenylalanine; rate law Michaelis-Menten; recombinant; pH 7.5, 37 °C; Km(Met-Phe) 0.00196 ± 0.00016 M, kcat 382 ± 14 s^-1, kcat/Km(Met-Phe) 1.95e+05 M^-1 s^-1
Lactococcus lactis subsp. lactis bv. Diacetylactis: Dipeptidases (EC 3.4.13), pepV (Q83U23). Source: Characterization and kinetic analysis of enzyme-substrate recognition by three recombinant lactococcal PepVs (PMID 16962986).
  - H2O + Met-Phe => Phenylalanine + Methionine; rate law Michaelis-Menten; recombinant; pH 7.5, 37 °C; kcat 409 ± 21 s^-1, Km(Met-Phe) 0.00192 ± 0.00024 M, kcat/Km(Met-Phe) 2.13e+05 M^-1 s^-1